Curated chemical-gene interactions, Comparative Toxicogenomics Database
Organism: Homo sapiens

The compound results in increased expression of protein:
- HSPA5 (PMID 26377394)
- LHB (PMID 2880862)

The compound affects the expression of protein:
- LHB (PMID 2745936)
- PRL (PMID 7629406)

The compound results in decreased secretion of protein:
- AVP (PMID 6850280)

The compound binds to protein:
- CES1 (PMID 12773168)

The compound results in increased susceptibility to protein:
- IL1B (PMID 19458216)

The compound results in decreased susceptibility to protein:
- IL2 (PMID 12421473)

The compound results in decreased expression of protein:
- NPPA (PMID 11311734)

The compound results in increased expression of protein alternative form:
- POMC (PMID 2255747)

The compound results in increased activity of protein:
- REN (PMID 3157294)

Interactions in context:
- the compound inhibits the reaction [Morphine inhibits the reaction [Dactinomycin results in increased expression of BAX protein]] (PMID 12927789)
- the compound inhibits the reaction [Morphine inhibits the reaction [Dactinomycin results in decreased expression of BCL2 protein]] (PMID 12927789)
- the compound inhibits the reaction [Lipopolysaccharides results in increased expression of CCL2 protein] (PMID 17084265)
- the compound inhibits the reaction [Morphine results in decreased expression of CCL5 protein] (PMID 11106302)
- CES1 protein binds to and results in increased metabolism of the compound (PMID 12679808)
- the compound inhibits the reaction [Morphine results in increased expression of DDB2] (PMID 19397953)
- the compound inhibits the reaction [Oxycodone results in increased phosphorylation of EIF2S1 protein] (PMID 26377394)
- the compound inhibits the reaction [Morphine results in decreased secretion of FGF2 protein] (PMID 20564181)
- Freund's Adjuvant inhibits the reaction [the compound results in decreased susceptibility to IL2 protein] (PMID 12421473)
- the compound inhibits the reaction [Lipopolysaccharides results in increased expression of IL6 protein] (PMID 17084265)
- the compound inhibits the reaction [Morphine results in increased expression of KLF7 mRNA] (PMID 14644156)
- the compound promotes the reaction [Morphine results in increased phosphorylation of and results in increased activity of MAPK1 protein] (PMID 21483469)
- the compound promotes the reaction [Morphine results in increased phosphorylation of and results in increased activity of MAPK3 protein] (PMID 21483469)
- [[the compound binds to and results in decreased activity of OPRM1 protein] which co-treated with Morphine] results in increased expression of Cyclic AMP (PMID 11413242)
- the compound inhibits the reaction [Enkephalin, Ala(2)-MePhe(4)-Gly(5)- binds to and results in increased activity of OPRM1 protein] (PMID 27192616)
- the compound inhibits the reaction [Morphine inhibits the reaction [Tretinoin results in increased expression of OPRM1 mRNA]] (PMID 23608241)
- [Clonidine results in increased expression of POMC protein] which results in increased susceptibility to the compound (PMID 6089027)
- the compound binds to and results in increased activity of POMC protein alternative form (PMID 3157294)
- the compound inhibits the reaction [SLC47A1 protein results in increased uptake of 1-Methyl-4-phenylpyridinium] (PMID 22419765)
- the compound inhibits the reaction [SLC47A2 protein results in increased uptake of 1-Methyl-4-phenylpyridinium] (PMID 22419765)
- the compound affects the reaction [Methadone binds to TLR4 protein] (PMID 20178837)
- the compound affects the reaction [Morphine binds to TLR4 protein] (PMID 20178837)
- the compound inhibits the reaction [Lipopolysaccharides results in increased expression of TNF protein] (PMID 17084265)
- the compound inhibits the reaction [Morphine inhibits the reaction [Dactinomycin results in increased expression of TP53 protein modified form]] (PMID 12927789)
- the compound inhibits the reaction [Morphine results in increased expression of TP53] (PMID 19397953)
- the compound inhibits the reaction [Morphine results in increased phosphorylation of TP53 protein] (PMID 19397953)
- UGT2B7 protein affects the metabolism of the compound (PMID 15286053)
- UGT2B7 protein results in increased glucuronidation of the compound (PMID 28762043)

Effects on cell and tissue processes:
- the compound inhibits the reaction [Methadone results in increased apoptotic DNA fragmentation], in Lung, Tumor Cells, Cultured (PMID 7848904)
- the compound inhibits the reaction [Morphine inhibits the reaction [Dactinomycin results in increased apoptotic DNA fragmentation]], in Lymphocytes, Cell Line (PMID 12927789)
- the compound inhibits the reaction [Morphine results in increased apoptotic DNA fragmentation], in Lung, Tumor Cells, Cultured (PMID 7848904)
- the compound inhibits the reaction [Cocaine results in increased apoptotic process], in Coronary Vessels, Endothelial Cells, Cells, Cultured (PMID 10774788)
- the compound inhibits the reaction [Methadone results in increased apoptotic process], in Lung, Tumor Cells, Cultured (PMID 7848904)
- the compound inhibits the reaction [Morphine inhibits the reaction [Dactinomycin results in increased apoptotic process]], in Lymphocytes, Cell Line (PMID 12927789)
- the compound inhibits the reaction [Morphine promotes the reaction [gp120 protein, Human immunodeficiency virus 1 results in increased apoptotic process]], in Aborted Fetus, Brain, Neurons, Cells, Cultured (PMID 15717263)
- the compound inhibits the reaction [Morphine results in increased apoptotic process], in Aborted Fetus, Microglia, Cells, Cultured (PMID 12015209)
- the compound inhibits the reaction [Morphine results in increased apoptotic process], in Aborted Fetus, Neurons, Cells, Cultured (PMID 12015209)
- the compound inhibits the reaction [Morphine results in increased apoptotic process], in HL-60 Cells (PMID 17465212)
- the compound inhibits the reaction [Morphine results in increased apoptotic process], in Lung, Epithelial Cells, Cell Line, Tumor (PMID 17465212)
- the compound inhibits the reaction [Morphine results in increased apoptotic process], in Umbilical Veins, Endothelial Cells, Cells, Cultured (PMID 19070643)
- the compound inhibits the reaction [Morphine results in increased apoptotic process], in Lung, Tumor Cells, Cultured (PMID 7848904)
- [the compound co-treated with Morphine] affects the reaction [Colforsin results in increased cAMP biosynthetic process], in Cell Line, Tumor (PMID 23608241)
- the compound inhibits the reaction [[OPRM1 protein co-treated with ((3-methoxythiophen-2-yl)methyl)((2-(9-(pyridin-2-yl)-6-oxaspiro(4.5)decan-9-yl)ethyl))amine] results in increased cAMP biosynthetic process], in HEK293 Cells (PMID 23300227)
- the compound inhibits the reaction [Morphine results in decreased cell chemotaxis], in Microglia, Cells, Cultured (PMID 11106302)
- the compound inhibits the reaction [Morphine inhibits the reaction [Doxorubicin results in increased cell death]], in Brain, Cell Line, Tumor (PMID 17542780)
- the compound inhibits the reaction [Morphine inhibits the reaction [Doxorubicin results in decreased cell population proliferation]], in Brain, Cell Line, Tumor (PMID 17542780)
- the compound inhibits the reaction [Tetradecanoylphorbol Acetate results in increased histamine secretion mediated by immunoglobulin], in Leukocytes, Cells, Cultured (PMID 9372312)
- the compound inhibits the reaction [Morphine results in increased leukocyte chemotaxis], in Monocytes (PMID 9629232)
- the compound inhibits the reaction [POMC protein alternative form results in increased lipid catabolic process], in Adipocytes, Cells, Cultured (PMID 8429757)
- the compound inhibits the reaction [Lipopolysaccharides results in increased macrophage activation], in Macrophages, Cell Line (PMID 17084265)
- the compound affects regulation of blood pressure, in Blood Vessels (PMID 9824088)
- the compound inhibits the reaction [Angiotensin-Converting Enzyme Inhibitors results in decreased regulation of blood pressure], in Blood Vessels (PMID 2996820)
- the compound promotes the reaction [Angiotensin-Converting Enzyme Inhibitors results in decreased regulation of blood pressure], in Blood Vessels (PMID 2487544)
- the compound results in decreased regulation of blood pressure, in Blood Vessels (PMID 2487544)
- the compound results in increased regulation of blood pressure, in Blood Vessels (PMID 11311734, 3157294, 6661468)
- the compound results in increased regulation of blood pressure, in Arteries (PMID 14584016)
- the compound affects regulation of heart rate, in Heart (PMID 4064558)
- [the compound co-treated with Angiotensin-Converting Enzyme Inhibitors] results in increased regulation of heart rate, in Heart (PMID 2996820)
- the compound results in increased regulation of heart rate, in Heart (PMID 2255747, 3157294)
- the compound inhibits the reaction [Morphine results in decreased regulation of mitochondrial membrane potential], in Umbilical Veins, Endothelial Cells, Cells, Cultured (PMID 19070643)
- the compound inhibits the reaction [Morphine results in increased response to oxidative stress], in Umbilical Veins, Endothelial Cells, Cells, Cultured (PMID 19070643)
- the compound results in decreased vasoconstriction, in Blood Vessels (PMID 3157294)
- the compound results in decreased vasodilation, in Leg, Muscle, Skeletal, Blood Vessels (PMID 7629406)

Compound: Naloxone (MeSH D009270)
